Organism: Homo sapiens

## Subunits
Actin, cytoplasmic 1 (ACTB, UniProt P60709). Actins are highly conserved proteins that are involved in various types of cell motility and are ubiquitously expressed in all eukaryotic cells.
AT-rich interactive domain-containing protein 1A (ARID1A, UniProt O14497). Involved in transcriptional activation and repression of select genes by chromatin remodeling (alteration of DNA-nucleosome topology). Binds DNA non-specifically. Belongs to the neural progenitors-specific chromatin remodeling complex (npBAF complex) and the neuron-specific chromatin remodeling complex (nBAF complex). During neural development a switch from a stem/progenitor to a post-mitotic chromatin remodeling mechanism occurs as neurons exit the cell cycle and become committed to their adult state. The transition from proliferating neural stem/progenitor cells to post-mitotic neurons requires a switch in subunit composition of the npBAF and nBAF complexes. As neural progenitors exit mitosis and differentiate into neurons, npBAF complexes which contain ACTL6A/BAF53A and PHF10/BAF45A, are exchanged for homologous alternative ACTL6B/BAF53B and DPF1/BAF45B or DPF3/BAF45C subunits in neuron-specific complexes (nBAF). The npBAF complex is essential for the self-renewal/proliferative capacity of the multipotent neural stem cells. The nBAF complex along with CREST plays a role regulating the activity of genes essential for dendrite growth (By similarity).
Histone-arginine methyltransferase CARM1 (CARM1, UniProt Q86X55), EC 2.1.1.-; 2.1.1.125. Methylates (mono- and asymmetric dimethylation) the guanidino nitrogens of arginyl residues in several proteins involved in DNA packaging, transcription regulation, pre-mRNA splicing, and mRNA stability. Recruited to promoters upon gene activation together with histone acetyltransferases from EP300/P300 and p160 families, methylates histone H3 at 'Arg-17' (H3R17me), forming mainly asymmetric dimethylarginine (H3R17me2a), leading to activate transcription via chromatin remodeling. During nuclear hormone receptor activation and TCF7L2/TCF4 activation, acts synergically with EP300/P300 and either one of the p160 histone acetyltransferases NCOA1/SRC1, NCOA2/GRIP1 and NCOA3/ACTR or CTNNB1/beta-catenin to activate transcription. During myogenic transcriptional activation, acts together with NCOA3/ACTR as a coactivator for MEF2C. During monocyte inflammatory stimulation, acts together with EP300/P300 as a coactivator for NF-kappa-B. Acts as coactivator for PPARG, promotes adipocyte differentiation and the accumulation of brown fat tissue. Plays a role in the regulation of pre-mRNA alternative splicing by methylation of splicing factors. Also seems to be involved in p53/TP53 transcriptional activation. Methylates EP300/P300, both at 'Arg-2142', which may loosen its interaction with NCOA2/GRIP1, and at 'Arg-580' and 'Arg-604' in the KIX domain, which impairs its interaction with CREB and inhibits CREB-dependent transcriptional activation. Also methylates arginine residues in RNA-binding proteins PABPC1, ELAVL1 and ELAV4, which may affect their mRNA-stabilizing properties and the half-life of their target mRNAs.
N-terminal kinase-like protein (SCYL1, UniProt Q96KG9). Regulates COPI-mediated retrograde traffic. Has no detectable kinase activity in vitro.
Transcription activator BRG1 (SMARCA4, UniProt P51532), EC 3.6.4.-. Transcriptional coactivator cooperating with nuclear hormone receptors to potentiate transcriptional activation. Component of the CREST-BRG1 complex, a multiprotein complex that regulates promoter activation by orchestrating a calcium-dependent release of a repressor complex and a recruitment of an activator complex. In resting neurons, transcription of the c-FOS promoter is inhibited by BRG1-dependent recruitment of a phospho-RB1-HDAC repressor complex. Upon calcium influx, RB1 is dephosphorylated by calcineurin, which leads to release of the repressor complex. At the same time, there is increased recruitment of CREBBP to the promoter by a CREST-dependent mechanism, which leads to transcriptional activation. The CREST-BRG1 complex also binds to the NR2B promoter, and activity-dependent induction of NR2B expression involves a release of HDAC1 and recruitment of CREBBP. Belongs to the neural progenitors-specific chromatin remodeling complex (npBAF complex) and the neuron-specific chromatin remodeling complex (nBAF complex). During neural development a switch from a stem/progenitor to a post-mitotic chromatin remodeling mechanism occurs as neurons exit the cell cycle and become committed to their adult state. The transition from proliferating neural stem/progenitor cells to post-mitotic neurons requires a switch in subunit composition of the npBAF and nBAF complexes. As neural progenitors exit mitosis and differentiate into neurons, npBAF complexes which contain ACTL6A/BAF53A and PHF10/BAF45A, are exchanged for homologous alternative ACTL6B/BAF53B and DPF1/BAF45B or DPF3/BAF45C subunits in neuron-specific complexes (nBAF). The npBAF complex is essential for the self-renewal/proliferative capacity of the multipotent neural stem cells. The nBAF complex along with CREST plays a role regulating the activity of genes essential for dendrite growth. SMARCA4/BAF190A may promote neural stem cell self-renewal/proliferation by enhancing Notch-dependent proliferative signals, while concurrently making the neural stem cell insensitive to SHH-dependent differentiating cues (By similarity). Acts as a corepressor of ZEB1 to regulate E-cadherin transcription and is required for induction of epithelial-mesenchymal transition (EMT) by ZEB1.
SWI/SNF-related matrix-associated actin-dependent regulator of chromatin subfamily B member 1 (SMARCB1, UniProt Q12824). Core component of the BAF (hSWI/SNF) complex. This ATP-dependent chromatin-remodeling complex plays important roles in cell proliferation and differentiation, in cellular antiviral activities and inhibition of tumor formation. The BAF complex is able to create a stable, altered form of chromatin that constrains fewer negative supercoils than normal. This change in supercoiling would be due to the conversion of up to one-half of the nucleosomes on polynucleosomal arrays into asymmetric structures, termed altosomes, each composed of 2 histones octamers. Stimulates in vitro the remodeling activity of SMARCA4/BRG1/BAF190A. Involved in activation of CSF1 promoter. Belongs to the neural progenitors-specific chromatin remodeling complex (npBAF complex) and the neuron-specific chromatin remodeling complex (nBAF complex). During neural development a switch from a stem/progenitor to a post-mitotic chromatin remodeling mechanism occurs as neurons exit the cell cycle and become committed to their adult state. The transition from proliferating neural stem/progenitor cells to post-mitotic neurons requires a switch in subunit composition of the npBAF and nBAF complexes. As neural progenitors exit mitosis and differentiate into neurons, npBAF complexes which contain ACTL6A/BAF53A and PHF10/BAF45A, are exchanged for homologous alternative ACTL6B/BAF53B and DPF1/BAF45B or DPF3/BAF45C subunits in neuron-specific complexes (nBAF). The npBAF complex is essential for the self-renewal/proliferative capacity of the multipotent neural stem cells. The nBAF complex along with CREST plays a role regulating the activity of genes essential for dendrite growth (By similarity). Plays a key role in cell-cycle control and causes cell cycle arrest in G0/G1.
SWI/SNF complex subunit SMARCC1 (SMARCC1, UniProt Q92922). Involved in transcriptional activation and repression of select genes by chromatin remodeling (alteration of DNA-nucleosome topology). May stimulate the ATPase activity of the catalytic subunit of the complex. Belongs to the neural progenitors-specific chromatin remodeling complex (npBAF complex) and the neuron-specific chromatin remodeling complex (nBAF complex). During neural development a switch from a stem/progenitor to a post-mitotic chromatin remodeling mechanism occurs as neurons exit the cell cycle and become committed to their adult state. The transition from proliferating neural stem/progenitor cells to post-mitotic neurons requires a switch in subunit composition of the npBAF and nBAF complexes. As neural progenitors exit mitosis and differentiate into neurons, npBAF complexes which contain ACTL6A/BAF53A and PHF10/BAF45A, are exchanged for homologous alternative ACTL6B/BAF53B and DPF1/BAF45B or DPF3/BAF45C subunits in neuron-specific complexes (nBAF). The npBAF complex is essential for the self-renewal/proliferative capacity of the multipotent neural stem cells. The nBAF complex along with CREST plays a role regulating the activity of genes essential for dendrite growth (By similarity).
SWI/SNF complex subunit SMARCC2 (SMARCC2, UniProt Q8TAQ2). Involved in transcriptional activation and repression of select genes by chromatin remodeling (alteration of DNA-nucleosome topology). Can stimulate the ATPase activity of the catalytic subunit of these complexes. May be required for CoREST dependent repression of neuronal specific gene promoters in non-neuronal cells. Belongs to the neural progenitors-specific chromatin remodeling complex (npBAF complex) and the neuron-specific chromatin remodeling complex (nBAF complex). During neural development a switch from a stem/progenitor to a post-mitotic chromatin remodeling mechanism occurs as neurons exit the cell cycle and become committed to their adult state. The transition from proliferating neural stem/progenitor cells to post-mitotic neurons requires a switch in subunit composition of the npBAF and nBAF complexes. As neural progenitors exit mitosis and differentiate into neurons, npBAF complexes which contain ACTL6A/BAF53A and PHF10/BAF45A, are exchanged for homologous alternative ACTL6B/BAF53B and DPF1/BAF45B or DPF3/BAF45C subunits in neuron-specific complexes (nBAF). The npBAF complex is essential for the self-renewal/proliferative capacity of the multipotent neural stem cells. The nBAF complex along with CREST plays a role regulating the activity of genes essential for dendrite growth (By similarity).
SWI/SNF-related matrix-associated actin-dependent regulator of chromatin subfamily D member 1 (SMARCD1, UniProt Q96GM5). Involved in chromatin remodeling. Belongs to the neural progenitors-specific chromatin remodeling complex (npBAF complex) and the neuron-specific chromatin remodeling complex (nBAF complex). During neural development a switch from a stem/progenitor to a post-mitotic chromatin remodeling mechanism occurs as neurons exit the cell cycle and become committed to their adult state. The transition from proliferating neural stem/progenitor cells to post-mitotic neurons requires a switch in subunit composition of the npBAF and nBAF complexes. As neural progenitors exit mitosis and differentiate into neurons, npBAF complexes which contain ACTL6A/BAF53A and PHF10/BAF45A, are exchanged for homologous alternative ACTL6B/BAF53B and DPF1/BAF45B or DPF3/BAF45C subunits in neuron-specific complexes (nBAF). The npBAF complex is essential for the self-renewal/proliferative capacity of the multipotent neural stem cells. The nBAF complex along with CREST plays a role regulating the activity of genes essential for dendrite growth (By similarity). Has a strong influence on vitamin D-mediated transcriptional activity from an enhancer vitamin D receptor element (VDRE). May be a link between mammalian SWI-SNF-like chromatin remodeling complexes and the vitamin D receptor (VDR) heterodimer. Mediates critical interactions between nuclear receptors and the BRG1/SMARCA4 chromatin-remodeling complex for transactivation.
SWI/SNF-related matrix-associated actin-dependent regulator of chromatin subfamily E member 1 (SMARCE1, UniProt Q969G3). Involved in transcriptional activation and repression of select genes by chromatin remodeling (alteration of DNA-nucleosome topology). Belongs to the neural progenitors-specific chromatin remodeling complex (npBAF complex) and the neuron-specific chromatin remodeling complex (nBAF complex). During neural development a switch from a stem/progenitor to a post-mitotic chromatin remodeling mechanism occurs as neurons exit the cell cycle and become committed to their adult state. The transition from proliferating neural stem/progenitor cells to post-mitotic neurons requires a switch in subunit composition of the npBAF and nBAF complexes. As neural progenitors exit mitosis and differentiate into neurons, npBAF complexes which contain ACTL6A/BAF53A and PHF10/BAF45A, are exchanged for homologous alternative ACTL6B/BAF53B and DPF1/BAF45B or DPF3/BAF45C subunits in neuron-specific complexes (nBAF). The npBAF complex is essential for the self-renewal/proliferative capacity of the multipotent neural stem cells. The nBAF complex along with CREST plays a role regulating the activity of genes essential for dendrite growth (By similarity). Required for the coactivation of estrogen responsive promoters by Swi/Snf complexes and the SRC/p160 family of histone acetyltransferases (HATs). Also specifically interacts with the CoREST corepressor resulting in repression of neuronal specific gene promoters in non-neuronal cells.

Enzyme or complex: NUMAC complex (nucleosomal methylation activator complex)